# Liposidomycin B
KEGG compound C12006

## Properties
* Formula: C42H67N5O21S
* Exact mass: 1009.4049
* Mol weight: 1010.07

## Cross-references
* PubChem: 14165
* ChEBI: 29619
* KNApSAcK: C00017728
* NIKKAJI: J507.670F
